Chemical structure and therapeutic mechanisms of statins
Personalized statin therapy: Targeting metabolic processes to modulate the therapeutic and adverse effects of statins. Zhuangqi Shi, et al. Heliyon. 2025 Jan 15;11(1). PMC11761934, F1

Chemical structure and therapeutic mechanisms of statins. A. A list of statin family members has a molecular structure similar to HMG-CoA. B. Statins inhibit the mevalonate pathway by competitively suppressing the rate-limiting enzyme HMGCR for cholesterol synthesis, thereby reducing cholesterol synthesis. In addition, reduced cholesterol synthesis upregulates the expression of LDL receptors, promoting the absorption of LDL in the liver. Inhibiting the mevalonate pathway can reduce protein isoprenylation, affecting various physiological activities. Unleashing the potential of statins: unraveling the intricacies of pleiotropy
